Disulfide bond formation protein B (dsbB, b1185, UniProt P0A6M2); also called Disulfide oxidoreductase

Organism: Escherichia coli K-12 MG1655
Location: Cell inner membrane; Multi-pass membrane protein
General function: Involved in protein disulfide oxidoreductase activity
Specific function: Required for disulfide bond formation in some periplasmic proteins such as phoA or ompA. Acts by oxidizing the dsbA protein

Reactions
Protein-Red-Disulfides <=> Protein-Ox-Disulfides
Ubiquinone-8 + periplasmic protein disulfide isomerase I (reduced) => Ubiquinol-8 + periplasmic protein disulfide isomerase I (oxidized)
Menaquinone 8 + periplasmic protein disulfide isomerase I (reduced) => Menaquinol 8 + periplasmic protein disulfide isomerase I (oxidized)

Metabolites
Menaquinol 8; Ubiquinol-8; Ubiquinone-8

Gene Ontology
Component: cell part; membrane
Function: catalytic activity; disulfide oxidoreductase activity; oxidoreductase activity; oxidoreductase activity, acting on a sulfur group of donors; protein disulfide oxidoreductase activity

References
PMID 8430071, PMID 9278503, PMID 15919996, PMID 16738553, PMID 7957076, PMID 10064586, PMID 7688471, PMID 8905232, PMID 1317851